Organism: Ralstonia
Source: RegPrecise 3
Regulator type: Transcription factor
Genomes: Cupriavidus taiwanensis (10 genes); Ralstonia eutropha JMP134 (2 genes); Ralstonia metallidurans CH34 (6 genes); Ralstonia eutropha H16 (3 genes)
Most common sites: ATTTTGCATTCAAAAC, GTTTTGAATGCAAAAT, TTTTTGCATTCAATAT, CGATTGCATTCAAAAT, TTCTTGCATGCCATGA, ATTTTGAATGCAATCG

Regulated gene orthologs, most conserved first:
- sgaA (Serine--glyoxylate aminotransferase (EC 2.6.1.45)): 4 of 4 genomes (RALTA_B0770, Reut_B5140, Rmet_5630, H16_B1170)
- Rmet_5631 (Transcriptional regulator associated with tricarboxylic transport, GntR family): 4 of 4 genomes (RALTA_B0768, Reut_B5139, Rmet_5631, H16_B1853)
- dld2 (D-lactate dehydrogenase, alternative): 2 of 4 genomes (RALTA_B0771, Rmet_5632)
- tctC (Tricarboxylate transport protein TctC, periplasmic binding subunit): 2 of 4 genomes (RALTA_B0773, Rmet_5629)
- tctB (Tricarboxylate transport protein TctB, small permease component): 2 of 4 genomes (RALTA_B0774, Rmet_5628)
- tctA (Tricarboxylate transport membrane protein TctA, large permease component): 2 of 4 genomes (RALTA_B0775, Rmet_5627)
- RALTA_B0772 (amino acid processing enzyme (aldolase or racemase)): 1 of 4 genomes (RALTA_B0772)

Regulog: Rmet_5631 - Ralstonia
Biological process: Glycolate utilization; Lactate utilization
Regulator family: GntR/Others
